Schematic representation depicting the role of DNA damage and repair signaling pathway in METH-induced neurotoxicity
Tea Polyphenols Attenuate Methamphetamine-Induced Neuronal Damage in PC12 Cells by Alleviating Oxidative Stress and Promoting DNA Repair. Qin Ru, et al. Front Physiol. 2019;10:1450. PMC6915097, F11

Text mining of the figure suggests these Mus musculus genes: da, oh, Atm
